Reaction: (4Z,15Z)-bilirubin IXalpha [side 1] = (4Z,15Z)-bilirubin IXalpha [side 2]
Mass and charge balanced. Transport between compartments.

The same reaction in each source database:
- BiGG: Bilirubin cytosol [endoplasmic reticulum] = Bilirubin cytosol [cytosol]
- BiGG: Bilirubin cytosol [model boundary] = Bilirubin cytosol [extracellular]
- BiGG: Bilirubin cytosol [cytosol] = Bilirubin cytosol [extracellular]
- VMH: bilirubin(2-) [cytosol] => bilirubin(2-) [endoplasmic reticulum]
- VMH: bilirubin(2-) [extracellular] => bilirubin(2-) [cytosol]

Names: Lipid, flip-flop intracellular transport; Bilirubin exchange; Utilized transport

Source identifiers: BiGG BILIRUBtr, BiGG EX_bilirub_e, BiGG r1512, VMH BILIRUBtr, VMH r1512
MetaNetX MNXR96262
